Pathway figure: Molecular and signaling impact of MUC5AC in various malignancies
Paper: Ramifications of secreted mucin MUC5AC in malignant journey: a holistic view. Shiv Ram Krishn, et al. Carcinogenesis. 2018 May;39(5):633-651. PMC5932566, Figure 2
Text mining of the figure suggests these Homo sapiens genes: CXCL8, VEGFA, MUC5AC, CDH1, MMP7, CTNNB1, MMP3, CDH2

Caption: Molecular and signaling impact of MUC5AC in various malignancies. (a) GC: The absence of MUC5AC results in increased migratory and invasive capability of GC cells through increased expression of VEGF-A and MMP-7 via increased phosphorylation of AKT. The inhibition of AKT phosphorylation by Wortmannin (PI3K/AKT pathway inhibitor) resulted in decreased expression of VEGF-A and MMP-7 that are implicated in decreased migration and invasion of GC cells by angiogenesis and degradation of extracellular matrix. The mechanisms by which MUC5AC mediates AKT phosphorylation are still obscure (depicted by dotted arrow). (b) Lung cancer: The increased migratory potential of lung cancer cells is mediated by interaction of secretory mucin MUC5AC with β4 integrin. This interaction results in increased phosphorylation of focal adhesion kinase at Y397 residue, resulting in increased N-cadherin expression and epithelial to mesenchymal transition. High MUC5AC expression in lung cancer cells is also associated with increased phosphorylation of AKT and ERK1/2 by still unknown mechanisms (probable pathways depicted by dotted arrows). (c) Pancreatic cancer: In pancreatic cancer cells, high MUC5AC expression is associated with increased migratory potential. Attempts to decipher underlying mechanisms revealed increased MUC5AC-associated high expression levels of α3 integrin, β3 integrin, VEGF-A and MMP-3 along with increased phosphorylation of VEGFR1 and ERK1/2. However, the exact mechanisms by which above mentioned factors implicate pancreatic cancer cell migration remained obscure (probable pathways depicted by dotted arrows). (d) The absence of MUC5AC in pancreatic cancer cells results in increased expression of chemokine CXCL8 by unknown mechanisms. Under in vivo conditions, increased secretion of chemokine CXCL8 from pancreatic cancer cells act as a chemoattractant for neutrophils. The tumor-associated neutrophils then secrete apoptotic factor TRAIL, which binds and activates DR4/DR5 on plasma membrane of pancreatic cancer cells, resulting in increased cell death via extrinsic apoptotic pathway. (e) In PDAC cells, overexpressed MUC5AC may be basolaterally sorted to the intercellular junctions by unknown mechanisms. MUC5AC in intercellular junctions may interfere with the E-cadherin (E-Cadh) homotypic interaction, thereby increasing nuclear localization of β-catenin (β-Cat), which results in increased expression of cyclin-D1 (plays an important role in cell cycle regulation and proliferation).
